kinesin family member 7
KEGG ortholog K18806
Symbol: KIF7

[Pathways]
  Hedgehog signaling pathway (map04340)
  Motor proteins (map04814)
  Pathways in cancer (map05200)
  Basal cell carcinoma (map05217)

[Diseases]
  Acrocallosal syndrome (H00263)
  Joubert syndrome and related disorders (H00530)
  Hydrolethalus syndrome (H01265)
  Al-Gazali-Bakalinova syndrome (H03078)

[Functional classification]
  KEGG Orthology (KO) > Brite Hierarchies > Protein families: signaling and cellular processes > Cytoskeleton proteins
  Cytoskeleton proteins > Eukaryotic cytoskeleton proteins > Microtubules > Tubulin-binding proteins > Kinesins

[Genes in model organisms]
  Homo sapiens (human): KIF7
  Mus musculus (house mouse): Kif7
  Rattus norvegicus (rat): Kif7
  Danio rerio (zebrafish): kif7

[Cross-references]
  GO: 0003777

[References]
  Endoh-Yamagami S et al. The mammalian Cos2 homolog Kif7 plays an essential role in modulating Hh signal transduction during development. Curr Biol 19:1320-6 (2009) doi:10.1016/j.cub.2009.06.046
